# D-xylose:NADP+ 1-oxidoreductase
KEGG reaction R01430

Equation
D-Xylose + NADP+ <=> D-Xylonolactone + NADPH + H+

Compounds
NADPH (C00005, C21H30N7O17P3)
NADP+ (C00006, C21H29N7O17P3)
H+ (C00080, H)
D-Xylose (C00181, C5H10O5)
D-Xylonolactone (C02266, C5H8O5)

Substrate-product pairs
NADPH / NADP+ (RC00001)
D-Xylose / D-Xylonolactone (RC00066)

Pathways
Pentose and glucuronate interconversions (map00040)
Metabolic pathways (map01100)

Enzymes
D-xylose 1-dehydrogenase (NADP+, D-xylono-1,5-lactone-forming) (EC 1.1.1.179)

Orthologs
dihydrodiol dehydrogenase / D-xylose 1-dehydrogenase (NADP) (DHDH, K00078): human DHDH
D-xylose 1-dehydrogenase (NADP+, D-xylono-1,5-lactone-forming) (xdh, K14273)
D-xylose 1-dehydrogenase (NADP+, D-xylono-1,5-lactone-forming) (XYD1, K28750)

Cross-references
RHEA: 22003
